1-Formyl-2-indanone + H2O <=> 2-Indanone + CO2 + 2 H+ + 2 e-
KEGG reaction R05545

Equation:
1-Formyl-2-indanone + H2O <=> 2-Indanone + CO2 + 2 H+ + 2 e-

Compounds:
- H2O (C00001, H2O)
- CO2 (C00011, CO2)
- H+ (C00080, H)
- e- (C05359)
- 1-Formyl-2-indanone (C07726, C10H8O2)
- 2-Indanone (C07727, C9H8O)

Substrate-product pairs:
- 1-Formyl-2-indanone / 2-Indanone (RC01416)

Pathways:
- Polycyclic aromatic hydrocarbon degradation (map00624)
- Microbial metabolism in diverse environments (map01120)
